SMC1A (Homo sapiens): relations recorded in Comparative Toxicogenomics Database
Pathway Commons computed the links between genes from records about chemicals. Many just mean that two genes share a chemical or a treatment in the cited papers.

SMC1A has its expression controlled by CYP3A4 [PMID 33884520]; NOG [PMID 27188386]; TP53 [PMID 36634904].
SMC1A has its state changed by AQP7 [PMID 11972053, 32406909]; AQP9 [PMID 11972053, 19341753, 32406909]; AS3MT [PMID 28537708, 32406909]; ATM [PMID 11877376, 11877377, 12447382, 12607003, 12607005, 14695167 and 52 more]; ATR [PMID 11673449, 11877376, 11877377, 12447382, 12607003, 12607005 and 47 more]; CTSL [PMID 23968587, 32406909]; GSTO1 [PMID 16930657, 32406909]; PNP [PMID 12928150, 19248796, 32406909]; RAD17 [PMID 16876463]; SLCO1B1 [PMID 16479312, 32406909].
SMC1A is affected by 1-chloro-2,4-dinitrobenzene [PMID 17374397]; 2,2',4,4'-Tetrabromodiphenyl ether [PMID 31675489]; 2,3,7,8-tetrachlorodibenzodioxine [PMID 17101203, 32277265]; 4-(ethoxymethylene)-2-phenyloxazol-5-one [PMID 17374397]; Butylparaben [PMID 17121429]; CGP 52608 [PMID 28238834]; Copper [PMID 30911355]; Delta(9)-tetrahydrocannabinol [PMID 29691375]; Enterolactone [PMID 19167446]; FR900359 [PMID 37730182]; Glyphosate [PMID 31295307]; KU-55933 [PMID 24933654]; Lactic Acid [PMID 30851411]; N(alpha)-methyl-L-tryptophan [PMID 31054353]; N-acetyl-L-cysteine [PMID 15489221, 24933654]; Resveratrol [PMID 19167446, 24933654]; acrylamide [PMID 32763439]; aldehyde [PMID 25014914]; all-trans-retinoic acid [PMID 33167477]; arecoline [PMID 17682004]; arsenite(3-) [PMID 32406909]; benzo[a]pyrene [PMID 22228805, 32717239, 33411230]; bis(2-ethylhexyl) phthalate [PMID 31163220]; bisphenol A [PMID 27312807, 30352284]; bleomycin A2 [PMID 24933654].
SMC1A is affected by bortezomib [PMID 20977926]; busulfan [PMID 20933509]; butanal [PMID 26079696]; caffeine [PMID 35688186]; cannabidiol [PMID 36519830]; chelator [PMID 30911355]; chromium(6+) [PMID 16876463]; clofarabine [PMID 20933509]; cobalt dichloride [PMID 19320972, 19376846]; coumarin [PMID 35688186]; coumestrol [PMID 19167446]; deguelin [PMID 33512557]; dicrotophos [PMID 28302478]; dorsomorphin [PMID 27188386]; doxorubicin [PMID 15489221, 36634904]; geldanamycin [PMID 26705709]; hydrogen peroxide [PMID 24933654]; ivermectin [PMID 32959892]; lead(0) [PMID 28903495]; lycopene [PMID 16886892]; menadione [PMID 20044591, 20829426]; methotrexate [PMID 25339124]; methylparaben [PMID 17121429]; myristicin [PMID 24792648]; nickel atom [PMID 24768652].
SMC1A is affected by nickel sulfate [PMID 17374397]; paracetamol [PMID 21420995, 22230336]; pentanal [PMID 26079696]; perfluorooctanoic acid [PMID 26879310]; phenylmercury acetate [PMID 26272509, 27188386]; propanal [PMID 26079696]; pyrimidifen [PMID 33512557]; quercetin [PMID 23727915]; ribonucleotide; rotenone [PMID 33512557]; silicon dioxide [PMID 34973136]; sodium arsenite [PMID 34032870]; tebufenpyrad [PMID 33512557]; thimerosal [PMID 27188386]; torcetrapib [PMID 23228038]; valproic acid [PMID 23179753, 28001369].
SMC1A is in a complex with G3BP1; RORA.